GMP biosynthesis in Escherichia fergusonii (strain ATCC 35469 / DSM 13698 / CCUG 18766 / IAM 14443 / JCM 21226 / LMG 7866 / NBRC 102419 / NCTC 12128 / CDC 0568-73)

Class: Purine metabolism

Sub-pathway: GMP from XMP (L-Gln route)
Step 1 of 1: GMP synthase [glutamine-hydrolyzing], gene guaA (EFER_0668), UniProt B7LKD4, EC 6.3.5.2
  XMP + L-glutamine + ATP + H2O = GMP + L-glutamate + AMP + diphosphate + 2 H(+) [RHEA:11680]
  Evidence for the pathway: by sequence model
